Text mining of the figure suggests these Homo sapiens genes: CBX4, SUMO3, RNF146, IRF1, TRIM21, WTAP, METTL3, METTL14, SUMO1, FTO, YTHDF2, TRIM28, SAE1

Caption: The biological functions of SUMOylation cascade in tumors. SUMOylation participates in the acquisition or maintenance of cancer hallmarks, such as tumor invasion, metastasis, cancer stem cell self-renewal, epigenetic reprogramming, immune evasion, metabolic reprogramming, and programmed cell death escape. SUMOylation is involved in tumor invasion and metastasis via administrating tumor angiogenesis, EMT, etc. SUMOylation induces cancer stem cell maintenance and self-renewal via governing cancer stemness-related genes and pathways. SUMOylation manages epigenetic reprogramming via perturbing transcriptional activation, protein interaction, protein localization, protein stability, and RNA metabolism. SUMOylation facilitates tumor immune evasion via altering the tumor microenvironment and abolishing immune surveillance. SUMOylation promotes metabolic reprogramming via stimulating the Warburg effect. SUMOylation enhances the escape of programmed cell death via blocking apoptosis and autophagy. EMT: epithelial-to-mesenchymal transition
Paper: Distinctive tumorigenic significance and innovative oncology targets of SUMOylation. Heng Zhou, et al. Theranostics. 2024;14(8). PMC11155398, F4
Pathway figure: Biological functions of SUMOylation cascade in tumors
